HrcA regulon
Mesorhizobium sp. BNC1, RegPrecise 3

Biological process: Heat shock response
Effector: Heat shock
Regulator family: HrcA
Regulator locus tag: Meso_4017
Regulog: HrcA - Rhizobiales
Regulator type: Transcription factor
Regulation mode: repressor
Size: 4 genes in 2 operons
Method: comparative genomics reconstruction; positions are relative to the first gene's start codon

Regulated operons:
- groS-groL. Site: TTAGCACTCTCCTACAGCGAGTGCTAA at -94 (score 7.2). Genes: groS (Meso_0358): Heat shock protein 60 family co-chaperone GroES; groL (Meso_0357): Heat shock protein 60 family chaperone GroEL.
- groS-groL. Site: TTGGCACTCTCAATAGGTGAGTGCTAA at -167 (score 6.9). Genes: groS (Meso_3096): Heat shock protein 60 family co-chaperone GroES; groL (Meso_3095): Heat shock protein 60 family chaperone GroEL.
